A compound

Properties
Formula: C10H19N
Exact mass: 153.1518
Mol weight: 153.26

Reactions
this compound + FAD <=> 2-Methyl-3-n-amyl-pyrrole + FADH2 (R11661)
(S)-3-Acetyloctanal + Amino acid <=> this compound + 2-Oxo acid (R11672, EC 2.6.1.-)

Pathways
Prodigiosin biosynthesis (map00333)
Metabolic pathways (map01100)
Biosynthesis of secondary metabolites (map01110)

Modules
Prodigiosin biosynthesis, L-proline => prodigiosin (M00837)

This compound is 2-Methyl-3-n-amyl-dihydropyrrole.
KEGG compound C21571

Cross-references
PubChem: 340076552
